Human cell receptors: potential drug targets to combat COVID-19
Human cell receptors: potential drug targets to combat COVID-19. Pawan Kumar Raghav, et al. Amino Acids. 2021;53(6):813-842. PMC8097256, F1

Illustrates coronavirus infectivity with the target receptor of interaction and other host receptors involved in viral entry and infection. SARS-CoV and SARS-CoV-2 bind to ACE2, it would lead to Ang II's overaccumulation that causes pathophysiological effects in the host cell subsequently to the human system. After binding to the receptor, with the help of host cellular enzymes, the virus would internalize through the endosomal pathway and release the viral RNA that would bind to the host cell genome. This would lead to transcription and translation of viral proteins assembled in the endoplasmic-reticulum-Golgi intermediate complex (ERGIC) and released as small viral particles through exocytosis. Other prominent receptors involved for coronavirus infection are CD147 and CD209L for both SARS-CoV and SARS-CoV-2, while DPP4 is the receptor involved for MERS-CoV infection. Various therapies have been proposed to use RAS inhibitors like ACEi/ARB, recombinant RBD, ACE2-MSC, and cyclodextrin-soluble ACE2 to prevent and reduce the viral load and infection. Along with these possible therapies like the use of enzyme inhibitors, mutated target receptors, non-ACE2 expressing immune cells, and the use of proteins like ENACα as a vaccine candidate that mimics the S1/S2 subunit

Candidate Homo sapiens genes, from OCR of the figure and alias matching: FURIN, ACE2, TMPRSS2, DPP4, ACE, MSC, BACE2
Candidate Mus musculus genes, from OCR of the figure and alias matching: Furin, Ace2, Tmprss2, Dpp4, Ace, Msc, Ang3, Ang2, Ang4, Ang5, Ang6, Bace2, ras
